Organism: Coxiella burnetii (strain RSA 493 / Nine Mile phase I)

Sub-pathway: S-adenosyl-L-methionine from L-methionine
Step 1 of 1: S-adenosylmethionine synthase, gene metK (CBU_2030), UniProt Q83A78, EC 2.5.1.6
  L-methionine + ATP + H2O = S-adenosyl-L-methionine + phosphate + diphosphate [RHEA:21080]
  Cofactors: Mg(2+), K(+)
  Location: Cytoplasm
  Evidence for the pathway: by sequence model

Pathway: S-adenosyl-L-methionine biosynthesis (amino-acid biosynthesis) in Coxiella burnetii (strain RSA 493 / Nine Mile phase I).
